Endocrine and metabolic considerations in critically ill patients 4
Endocrine and metabolic considerations in critically ill patients 4. Eric Fliers, et al. Lancet Diabetes Endocrinol. ;3(10):816-825. PMC4979220, F1

Inflammation activates the NFκB pathway in tanycytes, specialised cells lining the third ventricle. Tanycytes express D2, the main T3 producing enzyme in the brain, the promoter of which contains NFκB responsive elements. Binding of NFκB increases D2 expression and activity, and this stimulates the conversion of T4 into T3. T3 will enter adjacent neurons and bind to neuronal TRβ thereby regulating transcriptional activity of TRH. T3=tri-iodothyronine. TRβ=thyroid hormone receptor β. TRH=thyrotropin-releasing hormone. NFκB=nuclear factor kappa-light-chain-enhancer of activated B cells. D2=deiodinase type 2. T4=thyroxine.
